Caption: Main pathway of ganglioside synthesis. Glycosyltransferases catalyzing individual steps are shown by italics, and deleted structures in KO mice are shown by different colored squares. Structures on the line of ganglioside synthesis are presented in green letters.
Paper: Novel Molecular Mechanisms of Gangliosides in the Nervous System Elucidated by Genetic Engineering. Koichi Furukawa, et al. Int J Mol Sci. 2020 Mar;21(6):1906. PMC7139306, F2
Pathway figure: Main pathway of ganglioside synthesis
